Organism: Actinobacillus pleuropneumoniae serotype 3 (strain JL03)

Member: Anhydro-N-acetylmuramic acid kinase, gene anmK (APJL_1562), UniProt B0BRC9, EC 2.7.1.170
  1,6-anhydro-N-acetyl-beta-muramate + ATP + H2O = N-acetyl-D-muramate 6-phosphate + ADP + H(+) [RHEA:24952]
  Function: Catalyzes the specific phosphorylation of 1,6-anhydro-N-acetylmuramic acid (anhMurNAc) with the simultaneous cleavage of the 1,6-anhydro ring, generating MurNAc-6-P. Is required for the utilization of anhMurNAc either imported from the medium or derived from its own cell wall murein, and thus plays a role in cell wall recycling.
  Evidence for the pathway: by sequence model
Member: N-acetylmuramic acid 6-phosphate etherase, gene murQ (APJL_1563), UniProt B0BRD0, EC 4.2.1.126
  N-acetyl-D-muramate 6-phosphate + H2O = N-acetyl-D-glucosamine 6-phosphate + (R)-lactate [RHEA:26410]
  Function: Specifically catalyzes the cleavage of the D-lactyl ether substituent of MurNAc 6-phosphate, producing GlcNAc 6-phosphate and D-lactate. Together with AnmK, is also required for the utilization of anhydro-N-acetylmuramic acid (anhMurNAc) either imported from the medium or derived from its own cell wall murein, and thus plays a role in cell wall recycling.
  Evidence for the pathway: by sequence model

Pathway: 1,6-anhydro-N-acetylmuramate degradation (amino-sugar metabolism) in Actinobacillus pleuropneumoniae serotype 3 (strain JL03).
